P2Y receptors
Signed pathway graph from Reactome. Organism: Homo sapiens.

- GPR17:UDP is a complex of UDP, GPR17
- P2Y9 receptor:LPA is a complex of LPA, LPAR4
- P2Y1 receptor:ADP is a complex of P2RY1, ADP
- P2Y10 receptor:LPA is a complex of LPA, P2RY10
- P2Y11 receptor:ATP is a complex of ATP, P2RY11
- P2Y12 receptor:ADP is a complex of P2RY12, ADP
- P2Y2 receptor:ATP is a complex of P2RY2, ATP
- P2Y5 receptor:LPA is a complex of P2RY5, LPA
- P2Y6 receptor:UDP is a complex of P2RY6, UDP
- P2Y8 receptor:ATP is a complex of P2RY8, ATP
- P2Y14 receptor:UDP-glucose is a complex of P2RY14, UDPglucose
- P2Y4 receptor:UTP is a complex of P2RY4, UTP
- P2Y13 receptor:ADP is a complex of UniProt:Q9BPV8 P2RY13 subunit 1 354 1-354, ADP

Genes (14): GPR17, LPA, LPAR4, LPAR6, P2RY1, P2RY10, P2RY11, P2RY12, P2RY13, P2RY14, P2RY2, P2RY4, P2RY6, P2RY8